L-kynurenine degradation in Candida albicans (strain SC5314 / ATCC MYA-2876) (Yeast)

Class: Amino-acid degradation

Sub-pathway: L-alanine and anthranilate from L-kynurenine
Step 1 of 1: Kynureninase, gene BNA5 (CAALFM_C108490WA), UniProt Q59QC4, EC 3.7.1.3
  L-kynurenine + H2O = anthranilate + L-alanine + H(+) [RHEA:16813]
  3-hydroxy-L-kynurenine + H2O = 3-hydroxyanthranilate + L-alanine + H(+) [RHEA:25143]
  Cofactors: pyridoxal 5'-phosphate
  Location: Cytoplasm
  Function: Catalyzes the cleavage of L-kynurenine (L-Kyn) and L-3-hydroxykynurenine (L-3OHKyn) into anthranilic acid (AA) and 3-hydroxyanthranilic acid (3-OHAA), respectively.
  Evidence for the pathway: by sequence model
